Pathway figure: Proposed Schematic diagram of Mda5 signaling pathway in Teleost based on a Mammalian Model
Paper: Pattern Recognition by Melanoma Differentiation-Associated Gene 5 (Mda5) in Teleost Fish: A Review. Jassy Mary S. Lazarte, et al. Front Immunol. 2019;10:906. PMC6497758, F2
Candidate Homo sapiens genes, from OCR of the figure and alias matching: TBK1, IRF3, IRF7, MAVS

Caption: Proposed Schematic diagram of Mda5 signaling pathway in Teleost based on a Mammalian Model. The activation of Mda5 is initiated by the presence of long (+) dsRNA released after viral infection or bacterial nucleic acid, that leads to the phosphorylation of interferon regulatory factor 3 and 7 (IRF3/ IRF7), then to the activation of type I IFN promoter and finally to the expression of type I IFNs and other interferon-stimulated genes (ISGs). CARD, Caspase activation and recruitment domain; RD, regulatory domain; MAVS, mitochondrial-antiviral signaling protein; TRAF, TNF (tumor necrosis factor)-receptor associated factor; IKKϵ, inhibitor of nuclear factor Kappa-B kinase subunit epsilon; TBK1, TANK-binding kinase 1; P, signifies phosphorylation; ISRE, interferon-sensitive response element.
